Fangfeng
Homo sapiens, Comparative Toxicogenomics Database, MeSH C000728174

Fangfeng results in decreased expression of mRNA:
- CDC42, CREB1, GRB2, MAPK1, MAPK14, MAPK3, PDGFRB (PMID 36627003)

Effects on cell and tissue processes:
- Fangfeng results in decreased cellular metabolic process, in Hepatocytes, Cell Line, Tumor (PMID 36627003)
